sulcotrione
Danio rerio, Comparative Toxicogenomics Database, MeSH C079906

Sulcotrione results in increased activity of protein:
- cat (PMID 40759372)
